Organism: Borrelia duttonii (strain Ly)

Member: Triosephosphate isomerase, gene tpiA (BDU_59), UniProt B5RKV4, EC 5.3.1.1
  D-glyceraldehyde 3-phosphate = dihydroxyacetone phosphate [RHEA:18585]
  Location: Cytoplasm
  Evidence for the pathway: by sequence model

Pathway: gluconeogenesis (carbohydrate biosynthesis) in Borrelia duttonii (strain Ly).
